Relations of Homo sapiens ACTR8 in Comparative Toxicogenomics Database, through Pathway Commons
Gene-to-gene relations here were derived automatically, often by joining two papers through a shared chemical. They need not mean that one gene acts on the other.

ACTR8 has its state changed by AQP7 [PMID 11972053, 32406909]; AQP9 [PMID 11972053, 19341753, 32406909]; AS3MT [PMID 28537708, 32406909]; CTSL [PMID 23968587, 32406909]; GSTO1 [PMID 16930657, 32406909]; PNP [PMID 12928150, 19248796, 32406909]; SLCO1B1 [PMID 16479312, 32406909].
ACTR8 is affected by CGP 52608 [PMID 28238834]; FR900359 [PMID 37730182]; Lactic Acid [PMID 30851411]; acrolein [PMID 32699268]; aflatoxin B1 [PMID 27153756]; alpha-pinene [PMID 32699268]; arsenite(3-) [PMID 32406909]; benzo[a]pyrene [PMID 27901495]; benzo[a]pyrene diol epoxide I [PMID 19150397]; cadmium atom [PMID 35301059]; copper(II) sulfate [PMID 19549813]; doxorubicin [PMID 29803840]; methylmercury chloride [PMID 28001369]; ozone [PMID 32699268, 35430440]; quercetin [PMID 35688186]; valproic acid [PMID 17292431, 25979313, 29154799]; volatile organic compound [PMID 32699268].
ACTR8 is in a complex with G3BP1; RORA.